Dichlorvos: biotransformation pathway (enviPath, EAWAG-SOIL)

The half-life of dichlorvos in one soil was significantly much less than 1 day. Mineralisation appears to be rapid, 70% of the applied 14C was evolved as 14CO2 in 10 days (65% at day 1). The bound residue is available for microbial degradation, evidenced by the decrease in time of residue in the soil. Two major metabolites are detected: mI (desmethyldichlorvos) and mIII (2,2-dichloroacetaldehyde), maximum amounts were 14.2% and 11.6% after 10-15 min, both with DT50 and DT90 values less than 1 day.